Naphthalene degradation in Pseudomonas sp. (strain C18)

Class: Aromatic compound metabolism

Member: Naphthalene 1,2-dioxygenase system, ferredoxin component, gene doxA, UniProt P0A186
  Cofactors: [2Fe-2S] cluster
  Function: Component of the naphthalene dioxygenase (NDO) multicomponent enzyme system which catalyzes the incorporation of both atoms of molecular oxygen into naphthalene to form cis-(1R,2S)-dihydroxy-1,2-dihydronaphthalene. Functions as an intermediate electron transfer protein via a specific interaction with iron sulfur protein components (ISP) (DoxB and DoxD).
  Evidence for the pathway: curator inference (PMID:8226631)
Member: Naphthalene 1,2-dioxygenase system, large oxygenase component, gene doxB, UniProt P0A111, EC 1.14.12.12
  naphthalene + NADH + O2 + H(+) = (1R,2S)-1,2-dihydronaphthalene-1,2-diol + NAD(+) [RHEA:19173]
  Cofactors: [2Fe-2S] cluster, Fe(2+)
  Function: Component of the naphthalene dioxygenase (NDO) multicomponent enzyme system which catalyzes the incorporation of both atoms of molecular oxygen into naphthalene to form cis-(1R,2S)-dihydroxy-1,2-dihydronaphthalene. The alpha subunit has a catalytic role in the holoenzyme.
  Evidence for the pathway: curator inference (PMID:8226631)
Member: Naphthalene 1,2-dioxygenase system, small oxygenase component, gene doxD, UniProt P0A113
  Function: Component of the naphthalene dioxygenase (NDO) multicomponent enzyme system which catalyzes the incorporation of both atoms of molecular oxygen into naphthalene to form cis-(1R,2S)-dihydroxy-1,2-dihydronaphthalene. The beta subunit seems to have a structural role in the holoenzyme.
  Evidence for the pathway: curator inference (PMID:8226631)
Member: 1,2-dihydroxy-1,2-dihydronaphthalene dehydrogenase, gene doxE, UniProt P0A170, EC 1.3.1.29, 1.3.1.60
  (1R,2S)-1,2-dihydronaphthalene-1,2-diol + NAD(+) = naphthalene-1,2-diol + NADH + H(+) [RHEA:11832]
  cis-1,2-dihydroxy-1,2-dihydrodibenzothiophene + NAD(+) = 1,2-dihydroxydibenzothiophene + NADH + H(+) [RHEA:24188]
Member: Salicylaldehyde dehydrogenase, gene doxF, UniProt P0A390, EC 1.2.1.65
  salicylaldehyde + NAD(+) + H2O = salicylate + NADH + 2 H(+) [RHEA:18537]
Member: 1,2-dihydroxynaphthalene dioxygenase, gene doxG, UniProt P0A108, EC 1.13.11.56
  naphthalene-1,2-diol + O2 = 2-hydroxychromene-2-carboxylate + H(+) [RHEA:27310]
  Cofactors: Fe(2+)
  Function: Involved in the naphthalene catabolic pathway. Catalyzes the meta-cleavage of 1,2-dihydroxynaphthalene (1,2-DHN) to yield 2-hydroxychromene-2-carboxylic acid (By similarity).
Member: Dibenzothiophene metabolism operon protein DoxH, gene doxH, UniProt P0A146
  Function: May be involved in the conversion of 2-hydroxy-4-(2'-oxo-3,5-cyclohexadienyl)-buta-2,4-dienoate to cis-O-hydroxybenzylidenepyruvate. DoxH and doxJ encode different enzymes that may have interchangeable functions.
Member: Trans-O-hydroxybenzylidenepyruvate hydratase-aldolase, gene doxI, UniProt P0A143, EC 4.1.2.45
  (3E)-4-(2-hydroxyphenyl)-2-oxobut-3-enoate + H2O = salicylaldehyde + pyruvate [RHEA:27389]
  Function: Involved in the naphthalene upper catabolic pathway. Catalyzes the transformation of trans-O-hydroxybenzylidenepyruvate (THBPA) to salicylaldehyde and pyruvate. The reaction is reversible (Probable).
Member: 2-hydroxychromene-2-carboxylate isomerase, gene doxJ, UniProt Q52462, EC 5.99.1.4
  2-hydroxychromene-2-carboxylate = (3E)-4-(2-hydroxyphenyl)-2-oxobut-3-enoate [RHEA:27401]
  Cofactors: glutathione
  Function: Involved in the naphthalene catabolic pathway. Catalyzes the reversible glutathione-dependent isomerization of 2-hydroxychromene-2-carboxylate (HCCA) to trans-O-hydroxybenzylidenepyruvate (THBPA) (Probable).
